Pathway figure: Amino acid and growth factor activation of mTORC1 mediated by PLD1-PA
Paper: Phosphatidic acid drives mTORC1 lysosomal translocation in the absence of amino acids. Maria A. Frias, et al. J Biol Chem. 2020 Jan 3;295(1):263-274. PMC6952608, F7
Candidate Homo sapiens genes, from OCR of the figure and alias matching: PLD1, RRAGA, RHEB

Caption: Model of amino acid and growth factor activation of mTORC1 mediated by PLD1-PA. Amino acids induce elevation of cytoplasmic PLD activity and PA production. PA-containing endosomes promote the transport of mTORC1 to the lysosome ( and ). It is not clear how exogenously supplied PA recruits mTORC1 to the lysosome as indicated by the question marks, but the PLD requirement for amino acid-induced mTORC1 translocation () suggests a role for PA in both the trafficking and activation of mTORC1. On the lysosome, mTORC1 binds to amino acid–activated Rags, which lock mTORC1 at the subcellular compartment. Amino acids also induce translocation of PLD 1 from the cytoplasm to the lysosome where it colocalizes with mTOR and Rheb (). Upon growth factor stimulation, Rheb is activated, binds to, and elevates PLD activity. Increased PA production at the lysosome prevents mTOR from leaving the compartment and allows complete activation of mTORC1 ( and ). Precancerous cells caused by loss of the TSC complex exploit permanent activation of the pathway Rheb–PLD–PA–mTORC1 at the lysosome to thrive in nutrient-poor conditions ( and ). Full activation of mTORC1 in response to amino acids and growth factors happens when both Rags and PA operate simultaneously ().
